Crosstalk between TGFB signaling and the renin-angiotensin system in fibrosis
Understanding the Process of Fibrosis in Duchenne Muscular Dystrophy. Yacine Kharraz, et al. Biomed Res Int. 2014;2014:965631. PMC4024417, F1

Crosstalk between TGFβ signaling and the renin-angiotensin system in fibrosis. TGFβ can signal via its canonical pathway, involving Smad proteins, or through several alternative pathways such as the p38 MAPK signaling or the RAS/ERK MAPK signaling pathways. Both canonical and alternative pathways lead to expression of molecules implicated in fibrosis such as CTGF or PAI-1. Similarly, Ang II signals through AT1 or AT2 and can also activate Smad proteins and the p38 MAPK signaling pathway, leading to increased expression of profibrotic genes. Ang 1–7 has an opposite effect, inhibiting the canonical TGFβ pathway. Antifibrotic molecules inhibiting RAS or the TGFβ signaling are indicated in red.

Text mining of the figure suggests these Homo sapiens genes: ACE2, SMAD2, SMAD4, TF
